Reaction: L-threonine + phosphate = O-phospho-L-threonine + H2O
Mass and charge balanced.
Compounds:
- L-threonine (MNXM142; chebi:57926), C4H9NO3, charge 0, SMILES C[C@@H](O)[C@H]([NH3+])C(=O)[O-]
- phosphate (MNXM9; chebi:43474), HO4P, charge -2, SMILES [H]OP(=O)([O-])[O-]
- O-phospho-L-threonine (MNXM1492; chebi:58675), C4H8NO6P, charge -2, SMILES C[C@@H](OP(=O)([O-])[O-])[C@H]([NH3+])C(=O)[O-]
- H2O (WATER; mnx:WATER), H2O, charge 0, SMILES [H]O[H]

The same reaction in each source database:
- BiGG: Phosphate + L-Threonine = H2O H2O + L-Threonine O-3-phosphate
- MetaCyc: L-threonine 3-O-phosphate + H2O => L-threonine + phosphate
- Rhea: O-phospho-L-threonine + H2O = L-threonine + phosphate
- SABIO-RK: H2O + L-Threonine O-3-phosphate = Phosphate + L-Threonine
- ModelSEED: H2O + L-Threonine phosphate = Phosphate + L-Threonine

Names: Phospho-threonine phosphatase; Phospho-L-threonine phosphatase (periplasmic); phospho-L-threonine phosphatase (periplasmic); PTHRpp; phospho-L-threonine phosphatase; acid phosphatase
EC numbers: 3.1.3; 3.1.3.2 (acid phosphatase)
Source identifiers: BiGG PTHRP, BiGG PTHRpp, MetaCyc RXN-14505, Rhea 30579, SABIO-RK 10700, ModelSEED rxn09212
MetaNetX MNXR103332
